Organism: Homo sapiens

Steps in order:

1. Partial autophosphorylation of PAK-2 at Ser-19, Ser-20, Ser-55, Ser-192, and Ser-197
Inactive PAK-2 can be partially autophosphorylated in the regulatory region without being activated (Gatti et al. 1999).
Equation: PAK2 + 5 ATP -> 5 ADP + p-5S-PAK2
Location: cytosol
Catalysed by: PAK2, protein serine/threonine kinase activity (EC 2.7.11.-)
Where:
  p-5S-PAK2: with O-phospho-L-serine at 19, O-phospho-L-serine at 20, O-phospho-L-serine at 55, O-phospho-L-serine at 192, O-phospho-L-serine at 197
References, PMID: 16204230, 10075701
Next: step 2

2. Cleavage of PAK-2 at 212
p21-activated protein kinase (PAK-2), also known as gamma-PAK, is cleaved by caspase-3 during apoptosis and plays a role in regulating cell death. Cleavage produces two peptides; 1-212 containing most of the regulatory domain and 213-524 containing 34 amino acids of the regulatory domain as well as the catalytic domain (Walter et al., 1998). Proteolytic cleavage of PAK by caspase-3 creates the constitutively active PAK-2p34 fragment (Jakobi et al., 2003). Evidence for this reaction comes from experiments using both human and rabbit proteins.
Equation: p-5S-PAK2 -> PAK2(213-524) + p-5S-PAK2(2-212)
Location: cytosol
Catalysed by: Caspase-3, cysteine-type endopeptidase activity (EC 3.4.22.-)
Where:
  p-5S-PAK2(2-212): with O-phospho-L-serine at 19, O-phospho-L-serine at 20, O-phospho-L-serine at 55, O-phospho-L-serine at 192, O-phospho-L-serine at 197
  Caspase-3 = complex of 2 Caspase-3 heterodimer
  Caspase-3 heterodimer = complex of CASP3(29-175), CASP3(176-277)
References, PMID: 12853446, 9786869
Follows, from another pathway: Activation of caspase-3; Cleavage of Procaspase-3 by the apoptosome; Dissociation of Caspase-3 from DIABLO:XIAP:Caspase-3
Next: step 3

3. Autophosphorylation of PAK-2p34 in the activation loop
Activation of PAK-2p34 coincides with autophosphorylation of Thr 402 in the the catalytic domain (Walter et al., 1998).
Equation: PAK2(213-524) + ATP -> ADP + p-T402-PAK2(213-524)
Location: cytosol
Catalysed by: PAK2(213-524), protein serine/threonine kinase activity (EC 2.7.11.-)
Where:
  p-T402-PAK2(213-524): with O-phospho-L-threonine at 402
References, PMID: 9786869
Next: step 4
Leads on, in another pathway, to: Rho GTPase-activating protein 10 (RHG10) interacts with caspase-activated PAK-2p34; Ubiquitination of PAK-2p34

4. Proteolytic PAK-2p34 fragment translocates to the nucleus
The subcellular localization of PAK-2 is controlled by nuclear localization and nuclear export signal motifs (Jakobi et al.,2003). The regulatory domain contains a nuclear export signal motif that prevents the nuclear accumulation of full-length PAK-2. The activating proteolytic cleavage disrupts the nuclear export signal in PAK-2 and removes most its regulatory domain. The resulting activated PAK-2p34 fragment contains a nuclear localization signal and translocates to and is retained in the nucleus (Jakobi et al.,2003).
Equation: p-T402-PAK2(213-524) [cytosol] -> p-T402-PAK2 [nucleoplasm]
Where:
  p-T402-PAK2: with O-phospho-L-threonine at 402
References, PMID: 12853446

Members (2): CASP3, PAK2

Pathway: Stimulation of the cell death response by PAK-2p34
Reactome R-HSA-211736

Parent pathway: Apoptotic execution phase

In response to stress signals, the p21-activated protein kinase PAK-2 stimulates a cell death response characterized by increased cell rounding and apoptotic chromatin condensation (see Jakobi et al., 2003). PAK-2 is proteolytically cleaved by caspase-3 producing a constitutively active fragment, PAK-2p34. Following cleavage, PAK-2p34 is autophosphorylated at Thr 402 and transported to the nucleus where it accumulates due to the loss of its nuclear export signal motif (Jakobi et al., 2003). The activity of PAK-2p34 appears to be regulated both by proteosomal degradation (Jakobi et al., 2003) and by association with the GTPase-activating protein PS-GAP/
RHG-10. This interaction inhibits the kinase activity of PAK-2p34 and changes the localization of PAK-2p34 from the nucleus to the perinuclear region (Koeppel et al., 2004). PAK-2p34 may function in the down-regulation of translation initiation in apoptosis through phosphorylation of Mnk1 (Orton et al.,2004).
References, PMID: 15471851, 15234964, 12853446, 9786869